Text mining of the figure suggests these Homo sapiens genes: HMGCR, SREBF2

Caption: Dipyridamole inhibits the sterol‐regulated feedback loop of the MVA pathway. Schematic representation of the MVA pathway. Statins inhibit the rate‐limiting enzyme of the pathway, HMGCR, which catalyzes the conversion of HMG‐CoA to MVA. MVA is subsequently used to synthesize various metabolites that are important for cell growth and survival, including GGPP and cholesterol. Statin‐mediated cholesterol depletion induces the cleavage and activation of SREBP2, which in turn induces the transcription of genes involved in MVA metabolism to restore homeostasis. We previously identified that the drug dipyridamole can inhibit statin‐induced SREBP2 activation; however, the mechanism by which dipyridamole inhibits SREBP2 cleavage remains poorly understood.
Paper: Cyclic AMP‐hydrolyzing phosphodiesterase inhibitors potentiate statin‐induced cancer cell death. Joseph Longo, et al. Mol Oncol. 2020 Oct;14(10):2533-2545. PMC7530792, F1
Pathway figure: Dipyridamole inhibits the sterol‐regulated feedback loop of the MVA pathway
